5-methoxycarbonylmethyl-2-thiouridine-tRNA biosynthesis in Homo sapiens (Human)

Class: tRNA modification

Member: Cytoplasmic tRNA 2-thiolation protein 1, gene CTU1, UniProt Q7Z7A3, EC 2.7.7.-
  Location: Cytoplasm
  Function: Plays a central role in 2-thiolation of mcm(5)S(2)U at tRNA wobble positions of tRNA(Lys), tRNA(Glu) and tRNA(Gln). Directly binds tRNAs and probably acts by catalyzing adenylation of tRNAs, an intermediate required for 2-thiolation. It is unclear whether it acts as a sulfurtransferase that transfers sulfur from thiocarboxylated URM1 onto the uridine of tRNAs at wobble position.
  Evidence for the pathway: by sequence model
Member: Cytoplasmic tRNA 2-thiolation protein 2, gene CTU2, UniProt Q2VPK5
  Location: Cytoplasm
  Function: Plays a central role in 2-thiolation of mcm(5)S(2)U at tRNA wobble positions of tRNA(Lys), tRNA(Glu) and tRNA(Gln). May act by forming a heterodimer with CTU1/ATPBD3 that ligates sulfur from thiocarboxylated URM1 onto the uridine of tRNAs at wobble position.
  Evidence for the pathway: by sequence model
Member: Elongator complex protein 1, gene ELP1, UniProt O95163
  Location: Cytoplasm. Nucleus
  Function: Component of the elongator complex which is required for multiple tRNA modifications, including mcm5U (5-methoxycarbonylmethyl uridine), mcm5s2U (5-methoxycarbonylmethyl-2-thiouridine), and ncm5U (5-carbamoylmethyl uridine) (PubMed:29332244). The elongator complex catalyzes the formation of carboxymethyluridine in the wobble base at position 34 in tRNAs (PubMed:29332244). Regulates the migration and branching of projection neurons in the developing cerebral cortex, through a process depending on alpha-tubulin acetylation (By similarity). ELP1 binds to tRNA, mediating interaction of the elongator complex with tRNA (By similarity). May act as a scaffold protein that assembles active IKK-MAP3K14 complexes (IKKA, IKKB and MAP3K14/NIK) (PubMed:9751059).
  Evidence for the pathway: curator inference (PMID:29332244)
Member: Elongator complex protein 2, gene ELP2, UniProt Q6IA86
  Location: Cytoplasm. Nucleus
  Function: Component of the elongator complex which is required for multiple tRNA modifications, including mcm5U (5-methoxycarbonylmethyl uridine), mcm5s2U (5-methoxycarbonylmethyl-2-thiouridine), and ncm5U (5-carbamoylmethyl uridine) (PubMed:29332244). The elongator complex catalyzes the formation of carboxymethyluridine in the wobble base at position 34 in tRNAs (PubMed:29332244).
  Evidence for the pathway: curator inference (PMID:29332244)
Member: Elongator complex protein 3, gene ELP3, UniProt Q9H9T3, EC 2.3.1.311
  uridine(34) in tRNA + acetyl-CoA + S-adenosyl-L-methionine + H2O => 5-(carboxymethyl)uridine(34) in tRNA + 5'-deoxyadenosine + L-methionine + CoA + 2 H(+) [RHEA:61020]
  Cofactors: [4Fe-4S] cluster
  Location: Cytoplasm. Nucleus. [Isoform 1]: Nucleus. [Isoform 2]: Cytoplasm. Nucleus
  Evidence for the pathway: experimental (PMID:29415125)
Member: Elongator complex protein 4, gene ELP4, UniProt Q96EB1
  Location: Cytoplasm. Nucleus
  Function: Component of the elongator complex which is required for multiple tRNA modifications, including mcm5U (5-methoxycarbonylmethyl uridine), mcm5s2U (5-methoxycarbonylmethyl-2-thiouridine), and ncm5U (5-carbamoylmethyl uridine) (PubMed:29332244). The elongator complex catalyzes the formation of carboxymethyluridine in the wobble base at position 34 in tRNAs (PubMed:29332244).
  Evidence for the pathway: curator inference (PMID:29332244)
Member: Elongator complex protein 5, gene ELP5, UniProt Q8TE02
  Location: Nucleus. Cytoplasm
  Function: Component of the elongator complex which is required for multiple tRNA modifications, including mcm5U (5-methoxycarbonylmethyl uridine), mcm5s2U (5-methoxycarbonylmethyl-2-thiouridine), and ncm5U (5-carbamoylmethyl uridine) (PubMed:29332244). The elongator complex catalyzes formation of carboxymethyluridine in the wobble base at position 34 in tRNAs (PubMed:29332244). Involved in cell migration (By similarity).
  Evidence for the pathway: curator inference (PMID:29332244)
Member: Elongator complex protein 6, gene ELP6, UniProt Q0PNE2
  Location: Cytoplasm. Nucleus
  Function: Component of the elongator complex which is required for multiple tRNA modifications, including mcm5U (5-methoxycarbonylmethyl uridine), mcm5s2U (5-methoxycarbonylmethyl-2-thiouridine), and ncm5U (5-carbamoylmethyl uridine) (PubMed:29332244). The elongator complex catalyzes formation of carboxymethyluridine in the wobble base at position 34 in tRNAs (PubMed:22854966, PubMed:29332244). Involved in cell migration (By similarity).
  Evidence for the pathway: curator inference (PMID:29332244)
Member: Adenylyltransferase and sulfurtransferase MOCS3, gene MOCS3, UniProt O95396, EC 2.7.7.80, 2.8.1.11
  [molybdopterin-synthase sulfur-carrier protein]-C-terminal Gly-Gly + ATP + H(+) = [molybdopterin-synthase sulfur-carrier protein]-C-terminal Gly-Gly-AMP + diphosphate [RHEA:43616] PMID:15073332, PMID:17459099, PMID:18650437, PMID:22453920
  [molybdopterin-synthase sulfur-carrier protein]-C-terminal Gly-Gly-AMP + S-sulfanyl-L-cysteinyl-[cysteine desulfurase] + AH2 = [molybdopterin-synthase sulfur-carrier protein]-C-terminal-Gly-aminoethanethioate + L-cysteinyl-[cysteine desulfurase] + A + AMP + 2 H(+) [RHEA:48612] PMID:15073332, PMID:17459099, PMID:18650437, PMID:22453920
  Cofactors: Zn(2+)
  Location: Cytoplasm, cytosol
  Function: Plays a central role in 2-thiolation of mcm(5)S(2)U at tRNA wobble positions of cytosolic tRNA(Lys), tRNA(Glu) and tRNA(Gln) (PubMed:19017811, PubMed:22453920, PubMed:30817134). Also essential during biosynthesis of the molybdenum cofactor (PubMed:15073332, PubMed:22453920, PubMed:30817134). Acts by mediating the C-terminal thiocarboxylation of sulfur carriers URM1 and MOCS2A (PubMed:15073332, PubMed:19017811, PubMed:22453920). Its N-terminus first activates URM1 and MOCS2A as acyl-adenylates (-COAMP), then the persulfide sulfur on the catalytic cysteine is transferred to URM1 and MOCS2A to form thiocarboxylation (-COSH) of their C-terminus (PubMed:19017811, PubMed:22453920). The reaction probably involves hydrogen sulfide that is generated from the persulfide intermediate and that acts as a nucleophile towards URM1 and MOCS2A (PubMed:15073332, PubMed:22453920). Subsequently, a transient disulfide bond is formed (PubMed:15073332, PubMed:22453920). Does not use thiosulfate as sulfur donor; NFS1 acting as a sulfur donor for thiocarboxylation reactions (PubMed:18650437, PubMed:22453920).
  Evidence for the pathway: by sequence model
Member: Ubiquitin-related modifier 1, gene URM1, UniProt Q9BTM9
  Location: Cytoplasm, cytosol. Nucleus
  Function: Acts as a sulfur carrier required for 2-thiolation of mcm(5)S(2)U at tRNA wobble positions of cytosolic tRNA(Lys), tRNA(Glu) and tRNA(Gln) (PubMed:19017811). Serves as sulfur donor in tRNA 2-thiolation reaction by being thiocarboxylated (-COSH) at its C-terminus by MOCS3 (PubMed:19017811, PubMed:22453920). The sulfur is then transferred to tRNA to form 2-thiolation of mcm(5)S(2)U (PubMed:19017811, PubMed:22453920). Also acts as a ubiquitin-like protein (UBL) that is covalently conjugated via an isopeptide bond to lysine residues of target proteins such as MOCS3, ATPBD3, CTU2, USP15 and CAS (PubMed:21209336). The thiocarboxylated form serves as substrate for conjugation and oxidative stress specifically induces the formation of UBL-protein conjugates (PubMed:21209336).
  Evidence for the pathway: by sequence model
